MIR630 (Homo sapiens): relations recorded in Comparative Toxicogenomics Database
Gene-to-gene relations here were derived automatically, often by joining two papers through a shared chemical. They need not mean that one gene acts on the other.

MIR630 changes the state of ATM [PMID 20145152]; BAX [PMID 20145152]; CASP3 [PMID 20145152]; CASP9 [PMID 20145152]; H2AX [PMID 20145152]; TP53 [PMID 20145152].
MIR630 controls consumption of Lasiocarpine [PMID 20145152]; aflatoxin B1 [PMID 20145152].
MIR630 controls expression of BAX [PMID 20145152]; BCL2 [PMID 21274007]; BCL2L2 [PMID 21274007]; CDKN1B; YAP1 [PMID 21274007].
MIR630 has its expression controlled by CREB1 [PMID 32433928]; TP63.
MIR630 has its state changed by DICER1 [PMID 21274007]; SLC31A1 [PMID 21274007, 25594011].
MIR630 is affected by N-acetyl-L-cysteine [PMID 32433928]; N-acetylsphingosine [PMID 20145152]; arecoline [PMID 21750350]; biphenyl-4-amine [PMID 24857880, 32433928]; birabresib [PMID 30076183]; cadmium dichloride [PMID 20145152]; cisplatin [PMID 20145152, 21274007]; cyclosporin A [PMID 27989131]; toluene [PMID 28245982].
MIR630 is in a complex with TP63.